TAS2R4: pathway-derived functional interactions
Reactome functional interaction network. Organism: Homo sapiens.

TAS2R4 is functionally linked, without direction, to [same complex, shared input] GNAI1, GNAI2, GNAI3, GNAT3, GNB1, GNG2.
TAS2R4 is functionally linked, without direction, to [same complex] GNB3, GNG13.
TAS2R4 is inhibited by (-) [inhibition] GPSM1, GPSM3.